MNXR206944: reaction in the MetaNetX namespace

Reaction: sulfapyridine [side 1] = sulfapyridine [side 2]
Mass and charge balanced. Transport between compartments.
Compounds:
- sulfapyridine (MNXM82991; chebi:132842), C11H11N3O2S, charge 0, SMILES NC1=CC=C(S(=O)(=O)NC2=NC=CC=C2)C=C1

The same reaction in each source database:
- VMH SULFPtex: Sulfapyridine [extracellular] => Sulfapyridine [periplasm]
